Pathway: CTP biosynthesis via salvage pathway
Organism: Thermus thermophilus (strain ATCC 27634 / DSM 579 / HB8)

Class: Pyrimidine metabolism

Sub-pathway: CTP from cytidine
Step 1 of 3: Uridine kinase, gene udk (TTHA0578), UniProt Q5SKR5, EC 2.7.1.48
  uridine + ATP = UMP + ADP + H(+) [RHEA:16825]
  cytidine + ATP = CMP + ADP + H(+) [RHEA:24674]
  Location: Cytoplasm
  Evidence for the pathway: by sequence model
